Organism: Desulfovibrio magneticus RS-1
Source: RegPrecise 3
Regulator type: Transcription factor
Size: 3 genes in 2 operons
Method: comparative genomics reconstruction; positions are relative to the first gene's start codon

Regulated operons:
- DMR_38630-DMR_38620. Site: CGTTGATCCACATCAATG at -82 (score 6.1). Genes: DMR_38630: 4Fe-4S ferredoxin iron-sulfur binding domain protein; DMR_38620: iron-sulfur cluster-binding protein.
- DMR_38640. Site: CATTGATGTGGATCAACG at -87 (score 6.3). Genes: DMR_38640: transcriptional regulator, Crp/Fnr family.

Regulon: Desal_2066 regulon
Regulator family: CRP
Regulator locus tag: DMR_38640
Regulog: Desal_2066 - Desulfovibrionales
